# RCAN2
Organism: Homo sapiens
Identifier: Q14206
Protein name: Calcipressin-2

Regulation collected from pathway and interaction resources:
1. AR (Androgen receptor) regulates transcription of RCAN2 [HTRIdb; PMID 20610535]
2. Binding partners, no direction known: PPP3CA [BioGRID, HINT, HPRD; PMID 12102656, 33961781, 10861295]

Intercellular roles and location: intracellular